# Nucleotide interconversion: reactions of human microbiome metabolites

Source: MiMeDB, the Microbial Metabolites Database

## Reactions (main precursor => main product)
Adenosine monophosphate => ADP; enzyme: adenylate kinase 2; type: adenylate kinase, mitochondrial; source KEGG; VMH
Adenosine monophosphate => ADP; enzyme: adenylate kinase 3; type: adentylate kinase (gtp); source VMH
Deoxyadenosine monophosphate => dADP; enzyme: adenylate kinase 5; type: adenylate kinase (d form); source VMH
ADP-Glucose => Adenosine monophosphate; enzyme: nudix (nucleoside diphosphate linked moiety X)-type motif 5; type: adpglucose diphosphatase; source VMH
ADP-Mannose => Adenosine monophosphate; enzyme: nudix (nucleoside diphosphate linked moiety X)-type motif 5; type: adpmannose diphosphatase; source VMH
Adenosine diphosphate ribose => Adenosine monophosphate; enzyme: nudix hydrolase 9; type: adpribose diphosphatase, mitochondrial; source VMH
Adenylsuccinic acid => Adenosine monophosphate; enzyme: adenylosuccinate lyase; type: adenylosuccinate lyase; source VMH
Diadenosine tetraphosphate => Adenosine monophosphate; enzyme: nudix hydrolase 2; type: ap4a hydrolase, asymmetrically; source VMH
Adenosine triphosphate => Adenosine monophosphate; enzyme: ectonucleoside triphosphate diphosphohydrolase 1; type: atp diphosphohydrolase; source KEGG; VMH
ADP => Adenosine monophosphate; enzyme: ectonucleoside triphosphate diphosphohydrolase 1; type: atp diphosphohydrolase; source KEGG; VMH
dCMP => dCDP; enzyme: cytidine monophosphate (UMP-CMP) kinase 1, cytosolic; source VMH
Deoxyadenosine triphosphate => dCDP; enzyme: cytidine monophosphate (UMP-CMP) kinase 1, cytosolic; source VMH
Cytidine monophosphate => CDP; enzyme: cytidine monophosphate (UMP-CMP) kinase 2, mitochondrial; source KEGG; VMH
Cytidine monophosphate => CDP; enzyme: cytidine monophosphate (UMP-CMP) kinase 1, cytosolic; source KEGG; VMH
dCMP => dCDP; enzyme: cytidine monophosphate (UMP-CMP) kinase 1, cytosolic; source KEGG; VMH
Cytidine monophosphate => CDP; enzyme: adenylate kinase 5; source VMH
Cytidine triphosphate => CDP; enzyme: cytidine monophosphate (UMP-CMP) kinase 1, cytosolic; source VMH
dCMP => dCDP; enzyme: adenylate kinase 5; source VMH
Cytidine monophosphate => CDP; enzyme: cytidine monophosphate (UMP-CMP) kinase 1, cytosolic; source VMH